Mechanistic details of BMEE in neuronal development are illustrated in a schematic diagram
Bacopa monnieri Promotes Neuronal Development by Regulating the Neurotrophin Signaling Pathway. Raju Dash, et al. Int J Mol Sci. 2026 Apr;27(7). PMC13072882, F10

Mechanistic details of BMEE in neuronal development are illustrated in a schematic diagram. Using structural modeling and molecular dynamics (MD) simulations, prospective bioactive components interacting with the TrkA extracellular domain have been identified. Small molecules from BMEE, such as δ–Tocopherol, O–methyl–, can bind to and activate the NGF–binding site of the TrkA receptor. TrkA activation upregulates p–Akt, Bcl–2, and Cdc42 and downregulates p-GSK3β expression. Positive modulation of these neuronal signaling pathways promotes neurite outgrowth, axonogenesis, dendritic arborization, and synaptogenesis. Upward (green) and downward (red) arrows denote upregulation and downregulation, respectively
